oxybenzone
Paracentrotus lividus, Comparative Toxicogenomics Database, MeSH C005290

Oxybenzone results in increased activity of protein:
- ABCB1, ABCC9 (PMID 23690080)

Effects on cell and tissue processes:
- oxybenzone results in increased xenobiotic transmembrane transport, in Embryonic Structures (PMID 23690080)
